OST6 (SGD:S000004481)
GO-CAM causal activity model. Organism: Saccharomyces cerevisiae S288C.

Annotated activities:
- OST6 acts in protein N-linked glycosylation [genetic interaction: PMID 10358084]
- OST6 has protein-disulfide reductase activity; input GAS1 [direct assay: PMID 23416356]
Other statements:
- OST6 (located in endoplasmic reticulum) [high throughput direct assay: PMID 26928762]
- OST6 (part of oligosaccharyltransferase complex) [direct assay: PMID 10358084]